(1R,2S)-ephedrine 1-dehydrogenase
Rhea reaction RHEA:64068

Enzyme classification: EC 1.1.1.423, (1R,2S)-ephedrine 1-dehydrogenase
Equation: (R)-phenylacetylcarbinol + NAD(+) = 1-phenyl-1,2-propanedione + NADH + H(+)
Left side:
- (R)-phenylacetylcarbinol: CHEBI:149671; formula C9H10O2, charge 0; SMILES CC(=O)[C@H](O)c1ccccc1
- NAD(+) [NAD(1−)]: CHEBI:57540; formula C21H26N7O14P2, charge -1; SMILES NC(=O)c1ccc[n+]([C@@H]2O[C@H](COP(=O)([O-])OP(=O)([O-])OC[C@H]3O[C@@H](n4cnc5c(N)ncnc54)[C@H](O)[C@@H]3O)[C@@H](O)[C@H]2O)c1
Right side:
- 1-phenyl-1,2-propanedione: CHEBI:63552; formula C9H8O2, charge 0; SMILES CC(=O)C(=O)c1ccccc1
- NADH [NADH(2−)]: CHEBI:57945; formula C21H27N7O14P2, charge -2; SMILES NC(=O)C1=CN([C@@H]2O[C@H](COP(=O)([O-])OP(=O)([O-])OC[C@H]3O[C@@H](n4cnc5c(N)ncnc54)[C@H](O)[C@@H]3O)[C@@H](O)[C@H]2O)C=CC1
- H(+) [hydron]: CHEBI:15378; formula H, charge 1; SMILES [H+]
Reaction SMILES (left to right): CC(=O)[C@H](O)C1=CC=CC=C1.NC(=O)C1=CC=C[N+]([C@@H]2O[C@H](COP(=O)([O-])OP(=O)([O-])OC[C@H]3O[C@@H](N4C=NC5=C4N=CN=C5N)[C@H](O)[C@@H]3O)[C@@H](O)[C@H]2O)=C1>>CC(=O)C(=O)C1=CC=CC=C1.NC(=O)C1=CN([C@@H]2O[C@H](COP(=O)([O-])OP(=O)([O-])OC[C@H]3O[C@@H](N4C=NC5=C4N=CN=C5N)[C@H](O)[C@@H]3O)[C@@H](O)[C@H]2O)C=CC1.[H+]
Status: approved, chemically balanced.
Gene Ontology function: GO:0004022 alcohol dehydrogenase (NAD+) activity
Cross-references: MetaCyc RXN-21133
Comment: Published in: Shanati, T., Lockie, C., Beloti, L., Grogan, G. and Ansorge-Schumacher, M.B. Two enantiocomplementary ephedrine dehydrogenases from Arthrobacter sp. TS-15 with broad substrate specificity. ACS Catal. 9 (2019) 6202–6211. DOI:10.1021/acscatal.9b00621
Specific form of: a secondary alcohol + NAD(+) = a ketone + NADH + H(+) (RHEA:10740)

Enzymes curated in Swiss-Prot (1 proteins, 1 organisms):
- Arthrobacter sp. (strain TS-15): EU811_20430, Ephedrine dehydrogenase (P0DY80; experimental)
